A KEGG ortholog group

## Pathways
EGFR tyrosine kinase inhibitor resistance (map01521)
Ribosome (map03010)
HIF-1 signaling pathway (map04066)
mTOR signaling pathway (map04150)
PI3K-Akt signaling pathway (map04151)
Apelin signaling pathway (map04371)
Thermogenesis (map04714)
Insulin signaling pathway (map04910)
Coronavirus disease - COVID-19 (map05171)
Proteoglycans in cancer (map05205)

## Functional classification
KEGG Orthology (KO) > Brite Hierarchies > Protein families: genetic information processing > Ribosome
Ribosome > Ribosomal proteins > Eukaryotes > Small subunit
Ribosome > Ribosomal proteins > Archaea > Small subunit
Ribosomal proteins [br01610.html] > Ribosomal proteins in prokaryotes and eukaryotes

Name of this ortholog: small subunit ribosomal protein S6e
KEGG ortholog K02991
Symbol: RP-S6e, RPS6

## Genes in model organisms
Homo sapiens (human): RPS6
Mus musculus (house mouse): Rps6, Gm4796
Drosophila melanogaster (fruit fly): RpS6
Caenorhabditis elegans (nematode): rps-6
Saccharomyces cerevisiae (budding yeast): RPS6B, RPS6A
Arabidopsis thaliana (thale cress): RPS6, EMB3010
Rattus norvegicus (rat): Rps6
Danio rerio (zebrafish): rps6
Schizosaccharomyces pombe (fission yeast): rps601, rps602
Oryza sativa japonica (Japanese rice): 4333016, 4343945

## Cross-references
COG: COG2125
GO: 0022627

## References
Lott JB and Mackie GA. Isolation and characterization of cloned cDNAs that code for human ribosomal protein S6. Gene 65:31-9 (1988) PMID:2840355
Bernstein KA et al. The small-subunit processome is a ribosome assembly intermediate. Eukaryot Cell 3:1619-26 (2004) doi:10.1128/EC.3.6.1619-1626.2004
